Proposed biosynthetic pathway of sclareol and related diterpenes in Salvia sclarea
Discovery and functional characterization of two diterpene synthases for sclareol biosynthesis in Salvia sclarea (L.) and their relevance for perfume manufacture. Anne Caniard, et al. BMC Plant Biol. 2012;12:119-119. PMC3520730, F1

Proposed biosynthetic pathway of sclareol and related diterpenes in Salvia sclarea. The suggested biosynthetic pathway of sclareol 4 as the predominant diterpene in S. sclarea and other minor constituents detected in planta, such as manool 6 as well as manoyl oxide 7 and 13-epi-manoyl oxide 8, requires the activity of at least two monofunctional diTPSs. A class II enzyme catalyzes the protonation-initiated cyclization of (E,E,E)-geranylgeranyl diphosphate (GGPP) 1 to form labda-13-en-8- ol diphosphate (LPP)3 or (9 S,10 S)-copalyl diphosphate (CPP) 5 (i.e., CPP of normal or (+)-stereochemistry) via a labda-13-en-8-yl diphosphate 2 carbocation. Catalyzed by class I diTPS activity, ionization of the diphosphate ester of LPP 3 or CPP 5 results in the formation of sclareol 4 and manool 6, respectively. In addition, manoyl oxide 7 and 13-epi-manoyl oxide 8 may occur as a product of this biosynthetic pathway.
